ALD5 (SGD:S000000875)
Organism: Saccharomyces cerevisiae S288C
Type: Gene Ontology causal activity model

Annotated activities:
- ALD5 has aldehyde dehydrogenase (NAD+) activity [direct assay: PMID 9473035]
- ALD5 has aldehyde dehydrogenase [NAD(P)+] activity [direct assay: PMID 9473035]
- ALD5 acts in acetate biosynthetic process [mutant phenotype: PMID 15256563]
Other statements:
- ALD5 (located in mitochondrion) [direct assay: PMID 10585550]